Impaired BRCA2 binding to SEM1 (DSS1)

Organism: Homo sapiens
Source: Reactome R-HSA-9763198

Part of: Defective homologous recombination repair (HRR) due to BRCA2 loss of function

This pathway describes BRCA2 cancer mutations that affect the ability of BRCA2 to bind to SEM1 (DSS1), a small protein of 70 amino acids that regulates BRCA2 stability and its nuclear localization (reviewed in Le et al. 2021).
PMID: 34440403

Steps:

Step 1: BRCA2 mutants do not bind SEM1 (DSS1)
Several BRCA2 cancer-derived missense mutations within the SEM1 (DSS1)-binding region, which involves the helical domain (HD) between amino acid residues 2457 and 2668, and the oligonucleotide/oligosaccharide-binding domain 1 (OB1) between amino acid residues 2669 and 2800, have been shown to fully or partially affect the interaction of BRCA2 with SEM1, leading to impaired formation of RAD51 foci and defective homologous recombination repair (HRR):
BRCA2 W2626C (partial loss of function, Lee et al. 2021)
BRCA2 I2627F (Lee et al. 2021)
BRCA2 R2659T (partial loss of function, Lee et al. 2021)
BRCA2 E2663V (partial loss of function, Lee et al. 2021)
BRCA2 T2722R (Lee et al. 2021)
BRCA2 D2723G (Lee et al. 2021)
BRCA2 D2723H (Lee et al. 2021)
BRCA2 G2748D (partial loss of function, Lee et al. 2021).
All these missense mutants of BRCA2 primarily localize to the cytosol (Lee et al. 2021). Two BRCA2 mutations that affect the SEM1-binding region, BRCA2 T2515I and BRCA2 K2729N, are benign and do not impair SEM1 binding (Lee et al. 2021).
In accordance with the standards for interpretation of sequence variants issued by the American College of Medical Genetics and Genomics and the Association for Molecular Pathology, the following missense mutants of BRCA2, reported in cancer, are annotated as candidates for the loss of SEM1 binding ability based on the criterion PM5 (novel missense change at an amino acid residue where a different missense change determined to be pathogenic has been seen before) for moderate evidence of pathogenicity (Richards et al. 2015):
BRCA2 W2626L
BRCA2 E2663Q
BRCA2 T2722I.
BRCA2 nonsense mutants, frameshift insertion mutants, and frameshift deletion mutants listed below have not been functionally studied, except for the BRCA2 F2058Lfs*12 (c.6174delT), a common cancer mutant known to be exclusively cytosolic (Spain et al. 1999). They are annotated as candidate SEM1 binding defective mutants based on the fact that they lack the entire SEM1-binding region between amino acid residues 2457-2800 of BRCA2 (that is, the truncation occurs before the amino acid residue 2457). Based on the standards and guidelines for the interpretation of sequence variants issued by the American College of Medical Genetics and Genomics and the Association for Molecular Pathology (Richards et al. 2015), these mutants satisfy the criterion PM1 for the moderate evidence of pathogenicity (mutations located in a mutational hotspot and/or critical and well-established functional domain without benign variation).
The following BRCA2 nonsense mutants lack the HD and OB1 domains involved in SEM1 binding:
BRCA2 G4*
BRCA2 W31*
BRCA2 Q73*
BRCA2 S76*
BRCA2 E97*
BRCA2 L105*
BRCA2 G106*
BRCA2 K178*
BRCA2 E187*
BRCA2 K230*
BRCA2 E294*
BRCA2 E305*
BRCA2 S353*
BRCA2 Q373*
BRCA2 G405*
BRCA2 E409*
BRCA2 K467*
BRCA2 E475*
BRCA2 Q499*
BRCA2 E510*
BRCA2 L553*
BRCA2 G561*
BRCA2 K604*
BRCA2 Q609*
BRCA2 S611*
BRCA2 L638*
BRCA2 S648*
BRCA2 E654*
BRCA2 C711*
BRCA2 S744*
BRCA2 Q754*
BRCA2 Y803*
BRCA2 E808*
BRCA2 E826*
BRCA2 E865*
BRCA2 E866*
BRCA2 S871*
BRCA2 E880*
BRCA2 Q893*
BRCA2 E897*
BRCA2 G904*
BRCA2 K944*
BRCA2 G995*
BRCA2 G1006*
BRCA2 S1013*
BRCA2 Q1063*
BRCA2 S1064*
BRCA2 K1082*
BRCA2 S1099*
BRCA2 E1113*
BRCA2 E1120*
BRCA2 G1122*
BRCA2 Q1124*
BRCA2 Q1175*
BRCA2 L1208*
BRCA2 S1271*
BRCA2 E1276*
BRCA2 E1285*
BRCA2 S1385*
BRCA2 Q1429*
BRCA2 E1441*
BRCA2 S1442*
BRCA2 Q1452*
BRCA2 K1453*
BRCA2 E1493*
BRCA2 E1514*
BRCA2 K1515*
BRCA2 E1518*
BRCA2 Q1551*
BRCA2 E1555*
BRCA2 Q1562*
BRCA2 E1581*
BRCA2 E1593*
BRCA2 S1630*
BRCA2 E1646*
BRCA2 K1649*
BRCA2 Q1658*
BRCA2 E1688*
BRCA2 Y1714*
BRCA2 E1717*
BRCA2 S1720*
BRCA2 L1740*
BRCA2 Y1762*
BRCA2 E1812*
BRCA2 K1860*
BRCA2 K1872*
BRCA2 S1882*
BRCA2 Y1894*
BRCA2 L1952*
BRCA2 S1968*
BRCA2 Q1987*
BRCA2 Q1998*
BRCA2 Q2024*
BRCA2 E2028*
BRCA2 S2052*
BRCA2 S2095*
BRCA2 E2129*
BRCA2 Q2159*
BRCA2 G2281*
BRCA2 R2318*
BRCA2 Q2354*
BRCA2 L2362*
BRCA2 S2372*
BRCA2 L2375*
BRCA2 K2392*
BRCA2 R2401*
BRCA2 C2422*
BRCA2 L2428*
The following BRCA2 frameshift insertion mutants lack the HD and OB1 domains involved in SEM1 binding:
BRCA2 I27Mfs*6
BRCA2 P190Gfs*3
BRCA2 N255Kfs*21
BRCA2 T302Nfs*3
BRCA2 S309Ffs*6
BRCA2 A483Gfs*31
BRCA2 E532Rfs*3
BRCA2 H543Tfs*17
BRCA2 T582Kfs*3
BRCA2 I605Nfs*11
BRCA2 V726Sfs*25
BRCA2 H763Lfs*2
BRCA2 L769Hfs*21
BRCA2 L771Ifs*2
BRCA2 Y839Ifs*42
BRCA2 N863Kfs*18
BRCA2 L929Ffs*8
BRCA2 D946Rfs*13
BRCA2 Y949Lfs*10
BRCA2 N986Kfs*2
BRCA2 V1045Dfs*5
BRCA2 Q1089Sfs*10
BRCA2 N1287Kfs*2
BRCA2 T1359Yfs*2
BRCA2 C1365Mfs*3
BRCA2 L1390Ffs*13
BRCA2 V1532Sfs*2
BRCA2 V1532Efs*12
BRCA2 L1545Rfs*3
BRCA2 W1692Mfs*3
BRCA2 S1720Ffs*7
BRCA2 N1784Kfs*3
BRCA2 K1823Nfs*6
BRCA2 T2125Nfs*4
The following BRCA2 frameshift deletion mutants lack the HD and OB1 domains involved in SEM1 binding:
BRCA2 F62Lfs*18
BRCA2 R67Gfs*13
BRCA2 D252Vfs*24
BRCA2 E305Gfs*2
BRCA2 S313Lfs*11
BRCA2 V323*
BRCA2 R329Gfs*20
BRCA2 I332Ffs*17
BRCA2 Q407Rfs*23
BRCA2 C419Wfs*11
BRCA2 D420Tfs*10
BRCA2 K437Ifs*22
BRCA2 S450*
BRCA2 N460Kfs*6
BRCA2 V464Gfs*3
BRCA2 E470Kfs*15
BRCA2 K485Sfs*24
BRCA2 T515Ifs*10
BRCA2 M524Dfs*2
BRCA2 L557*
BRCA2 K585Nfs*3
BRCA2 I594Yfs*20
BRCA2 K601Rfs*14
BRCA2 I605Yfs*9
BRCA2 R645Efs*15
BRCA2 P655Qfs*5
BRCA2 L659*
BRCA2 P704Qfs*26
BRCA2 E718Kfs*12
BRCA2 E731Gfs*19
BRCA2 L759Ffs*3
BRCA2 M794Cfs*16
BRCA2 D806Mfs*4
BRCA2 N812Ifs*13
BRCA2 E816Kfs*9
BRCA2 L834Ffs*7
BRCA2 N863Ifs*11
BRCA2 S871Qfs*3
BRCA2 D885Mfs*9
BRCA2 D885Afs*10
BRCA2 T926Pfs*34
BRCA2 T933Rfs*2
BRCA2 G934*
BRCA2 A938Pfs*21
BRCA2 A938Efs*22
BRCA2 M965*
BRCA2 N986Ifs*5
BRCA2 F1005Lfs*38
BRCA2 K1026Ifs*10
BRCA2 T1040Lfs*3
BRCA2 D1054Efs*9
BRCA2 N1055Ifs*5
BRCA2 N1066Ifs*11
BRCA2 N1066Lfs*10
BRCA2 E1119Rfs*7
BRCA2 G1122Efs*28
BRCA2 V1144Cfs*6
BRCA2 T1154Pfs*14
BRCA2 F1182*
BRCA2 D1199Vfs*9
BRCA2 C1200*
BRCA2 V1214Wfs*14
BRCA2 S1230Lfs*9
BRCA2 I1258*
BRCA2 V1283Kfs*2
BRCA2 N1287Ifs*6
BRCA2 M1300*
BRCA2 E1353Vfs*5
BRCA2 H1362Tfs*12
BRCA2 I1364Mfs*3
BRCA2 K1406Nfs*3
BRCA2 F1421Kfs*4
BRCA2 D1451Ifs*12
BRCA2 L1491Kfs*12
BRCA2 K1517Ifs*23
BRCA2 V1532Lfs*11
BRCA2 N1544Tfs*24
BRCA2 S1650Vfs*20
BRCA2 K1691Nfs*15
BRCA2 L1776*
BRCA2 N1784Hfs*2
BRCA2 N1784Tfs*7
BRCA2 D1796Mfs*9
BRCA2 V1804Kfs*2
BRCA2 N1833Ifs*7
BRCA2 C1853Vfs*10
BRCA2 I1859Kfs*3
BRCA2 V1862*
BRCA2 D1868Vfs*5
BRCA2 M1890Tfs*15
BRCA2 L1908Rfs*2
BRCA2 H1918Cfs*20
BRCA2 I1962Mfs*42
BRCA2 L1965Ffs*39
BRCA2 F1978Lfs*26
BRCA2 S1982Rfs*22
BRCA2 D1990Cfs*12
BRCA2 G2044Afs*7
BRCA2 K2075*
BRCA2 G2078Ifs*2
BRCA2 L2092Pfs*7
BRCA2 N2135Kfs*3
BRCA2 S2148Yfs*2
BRCA2 Q2157Ifs*18
BRCA2 I2194Lfs*12
BRCA2 E2198Nfs*4
BRCA2 E2226Sfs*6
BRCA2 E2236Kfs*5
BRCA2 L2253Ffs*7
BRCA2 F2254Lfs*26
BRCA2 L2357Vfs*2
BRCA2 L2362Cfs*5
BRCA2 M2393*
BRCA2 K2404Sfs*7
BRCA2 N2452Mfs*15
Failed reaction: it does not take place, and no products form. Normal inputs: BRCA2 mutants (SEM1 binding) + SEM1
Compartment: cytosol
Where:
  BRCA2 mutants (SEM1 binding) = any of BRCA2 W2626C, BRCA2 I2627F, BRCA2 R2659T, BRCA2 E2663V, BRCA2 T2722R, BRCA2 D2723G, BRCA2 D2723H, BRCA2 G2748D, BRCA2 W2626L, BRCA2 E2663Q, BRCA2 T2722I, BRCA2 C2422*, BRCA2 C711*, BRCA2 E1113*, BRCA2 E1120*, BRCA2 E1276*, BRCA2 E1285*, BRCA2 E1441*, BRCA2 E1493*, BRCA2 E1514*, BRCA2 E1518*, BRCA2 E1555*, BRCA2 E1581*, BRCA2 E1593*, BRCA2 E1646*, BRCA2 E1688*, BRCA2 E1717*, BRCA2 E1812*, BRCA2 E187*, BRCA2 E2028*, BRCA2 E2129*, BRCA2 E294*, BRCA2 E305*, BRCA2 E409*, BRCA2 E475*, BRCA2 E510*, BRCA2 E654*, BRCA2 E808*, BRCA2 E826*, BRCA2 E865*, BRCA2 E866*, BRCA2 E880*, BRCA2 E897*, BRCA2 E97*, BRCA2 G1006*, BRCA2 G106*, BRCA2 G1122*, BRCA2 G2281*, BRCA2 G4*, BRCA2 G405*, BRCA2 G561*, BRCA2 G904*, BRCA2 G995*, BRCA2 K1082*, BRCA2 K1453*, BRCA2 K1515*, BRCA2 K1649*, BRCA2 K178*, BRCA2 K1860*, BRCA2 K1872*, BRCA2 K230*, BRCA2 K2392*, BRCA2 K467*, BRCA2 K604*, BRCA2 K944*, BRCA2 L105*, BRCA2 L1208*, BRCA2 L1740*, BRCA2 L1952*, BRCA2 L2362*, BRCA2 L2375*, BRCA2 L2428*, BRCA2 L553*, BRCA2 L638*, BRCA2 Q1063*, BRCA2 Q1124*, BRCA2 Q1175*, BRCA2 Q1429*, BRCA2 Q1452*, BRCA2 Q1551*, BRCA2 Q1562*, BRCA2 Q1658*, BRCA2 Q1987*, BRCA2 Q1998*, BRCA2 Q2024*, BRCA2 Q2159*, BRCA2 Q2354*, BRCA2 Q373*, BRCA2 Q499*, BRCA2 Q609*, BRCA2 Q73*, BRCA2 Q754*, BRCA2 Q893*, BRCA2 R2318*, BRCA2 R2401*, BRCA2 S1013*, BRCA2 S1064*, BRCA2 S1099*, BRCA2 S1271*, BRCA2 S1385*, BRCA2 S1442*, BRCA2 S1630*, BRCA2 S1720*, BRCA2 S1882*, BRCA2 S1968*, BRCA2 S2052*, BRCA2 S2095*, BRCA2 S2372*, BRCA2 S353*, BRCA2 S611*, BRCA2 S648*, BRCA2 S744*, BRCA2 S76*, BRCA2 S871*, BRCA2 W31*, BRCA2 Y1714*, BRCA2 Y1762*, BRCA2 Y1894*, BRCA2 Y803*, BRCA2 A483Gfs*31, BRCA2 A938Efs*22, BRCA2 A938Pfs*21, BRCA2 C1200*, BRCA2 C1365Mfs*3, BRCA2 C1853Vfs*10, BRCA2 C419Wfs*11, BRCA2 D1054Efs*9, BRCA2 D1199Vfs*9, BRCA2 D1451Ifs*12, BRCA2 D1796Mfs*9, BRCA2 D1868Vfs*5, BRCA2 D1990Cfs*12, BRCA2 D252Vfs*24, BRCA2 D420Tfs*10, BRCA2 D806Mfs*4, BRCA2 D885Afs*10, BRCA2 D885Mfs*9, BRCA2 D946Rfs*13, BRCA2 E1119Rfs*7, BRCA2 E1353Vfs*5, BRCA2 E2198Nfs*4, BRCA2 E2226Sfs*6, BRCA2 E2236Kfs*5, BRCA2 E305Gfs*2, BRCA2 E470Kfs*15, BRCA2 E532Rfs*3, BRCA2 E718Kfs*12, BRCA2 E731Gfs*19, BRCA2 E816Kfs*9, BRCA2 F1005Lfs*38, BRCA2 F1182*, BRCA2 F1421Kfs*4, BRCA2 F1978Lfs*26, BRCA2 F2058Lfs*12, BRCA2 F2254Lfs*26, BRCA2 F62Lfs*18, BRCA2 G1122Efs*28, BRCA2 G2044Afs*7, BRCA2 G2078Ifs*2, BRCA2 G934*, BRCA2 H1362Tfs*12, BRCA2 H1918Cfs*20, BRCA2 H543Tfs*17, BRCA2 H763Lfs*2, BRCA2 I1258*, BRCA2 I1364Mfs*3, BRCA2 I1859Kfs*3, BRCA2 I1962Mfs*42, BRCA2 I2194Lfs*12, BRCA2 I27Mfs*6, BRCA2 I332Ffs*17, BRCA2 I594Yfs*20, BRCA2 I605Nfs*11, BRCA2 I605Yfs*9, BRCA2 K1026Ifs*10, BRCA2 K1406Nfs*3, BRCA2 K1517Ifs*23, BRCA2 K1691Nfs*15, BRCA2 K1823Nfs*6, BRCA2 K2075*, BRCA2 K2404Sfs*7, BRCA2 K437Ifs*22, BRCA2 K485Sfs*24, BRCA2 K585Nfs*3, BRCA2 K601Rfs*14, BRCA2 L1390Ffs*13, BRCA2 L1491Kfs*12, BRCA2 L1545Rfs*3, BRCA2 L1776*, BRCA2 L1908Rfs*2, BRCA2 L1965Ffs*39, BRCA2 L2092Pfs*7, BRCA2 L2253Ffs*7, BRCA2 L2357Vfs*2, BRCA2 L2362Cfs*5, BRCA2 L557*, BRCA2 L659*, BRCA2 L759Ffs*3, BRCA2 L769Hfs*21, BRCA2 L771Ifs*2, BRCA2 L834Ffs*7, BRCA2 L929Ffs*8, BRCA2 M1300*, BRCA2 M1890Tfs*15, BRCA2 M2393*, BRCA2 M524Dfs*2, BRCA2 M794Cfs*16, BRCA2 M965*, BRCA2 N1055Ifs*5, BRCA2 N1066Ifs*11, BRCA2 N1066Lfs*10, BRCA2 N1287Ifs*6, BRCA2 N1287Kfs*2, BRCA2 N1544Tfs*24, BRCA2 N1784Hfs*2, BRCA2 N1784Kfs*3, BRCA2 N1784Tfs*7, BRCA2 N1833Ifs*7, BRCA2 N2135Kfs*3, BRCA2 N2452Mfs*15, BRCA2 N255Kfs*21, BRCA2 N460Kfs*6, BRCA2 N812Ifs*13, BRCA2 N863Ifs*11, BRCA2 N863Kfs*18, BRCA2 N986Ifs*5, BRCA2 N986Kfs*2, BRCA2 P190Gfs*3, BRCA2 P655Qfs*5, BRCA2 P704Qfs*26, BRCA2 Q1089Sfs*10, BRCA2 Q2157Ifs*18, BRCA2 Q407Rfs*23, BRCA2 R329Gfs*20, BRCA2 R645Efs*15, BRCA2 R67Gfs*13, BRCA2 S1230Lfs*9, BRCA2 S1650Vfs*20, BRCA2 S1720Ffs*7, BRCA2 S1982Rfs*22, BRCA2 S2148Yfs*2, BRCA2 S309Ffs*6, BRCA2 S313Lfs*11, BRCA2 S450*, BRCA2 S871Qfs*3, BRCA2 T1040Lfs*3, BRCA2 T1154Pfs*14, BRCA2 T1359Yfs*2, BRCA2 T2125Nfs*4, BRCA2 T302Nfs*3, BRCA2 T515Ifs*10, BRCA2 T582Kfs*3, BRCA2 T926Pfs*34, BRCA2 T933Rfs*2, BRCA2 V1045Dfs*5, BRCA2 V1144Cfs*6, BRCA2 V1214Wfs*14, BRCA2 V1283Kfs*2, BRCA2 V1532Efs*12, BRCA2 V1532Lfs*11, BRCA2 V1532Sfs*2, BRCA2 V1804Kfs*2, BRCA2 V1862*, BRCA2 V323*, BRCA2 V464Gfs*3, BRCA2 V726Sfs*25, BRCA2 W1692Mfs*3, BRCA2 Y839Ifs*42, BRCA2 Y949Lfs*10
  BRCA2 A483Gfs*31: with Replacement of residues 483 to 512 by GSKAGNIWNFSSGFFISGYQKVYIQNKRIT
  BRCA2 A938Efs*22: with Replacement of residues 938 to 958 by EPKCQLKKIWFMFLQRRTKIV
  BRCA2 A938Pfs*21: with Replacement of residues 938 to 957 by PKCQLKKIWFMFLQRRTKIV
  BRCA2 C1365Mfs*3: with Replacement of residues 1365 to 1366 by MS
  BRCA2 C1853Vfs*10: with Replacement of residues 1853 to 1861 by VFHMKQLKK
  BRCA2 C419Wfs*11: with Replacement of residues 419 to 428 by WTKIFQKKTY
  BRCA2 D1054Efs*9: with Replacement of residues 1054 to 1061 by ETEQASVN
  BRCA2 D1199Vfs*9: with Replacement of residues 1199 to 1206 by VTKVLLVI
  BRCA2 D1451Ifs*12: with Replacement of residues 1451 to 1461 by IRNQKNCITFP
  BRCA2 D1796Mfs*9: with Replacement of residues 1796 to 1803 by MQMHTHKL
  BRCA2 D1868Vfs*5: with Replacement of residues 1868 to 1871 by VSVK
  BRCA2 D1990Cfs*12: with Replacement of residues 1990 to 2000 by CFITKRKTSVF
  BRCA2 D252Vfs*24: with Replacement of residues 252 to 274 by VKTQIKEKLQVMDLEKHQGIHLK
  BRCA2 D420Tfs*10: with Replacement of residues 420 to 428 by TKIFQKKTY
  BRCA2 D806Mfs*4: with Replacement of residues 806 to 808 by MLN
  BRCA2 D885Afs*10: with Replacement of residues 885 to 893 by AMRIILSSK
  BRCA2 D885Mfs*9: with Replacement of residues 885 to 892 by MRIILSSK
  BRCA2 D946Rfs*13: with Replacement of residues 946 to 957 by RFGLCSCRGEQK
  BRCA2 E1119Rfs*7: with Replacement of residues 1119 to 1124 by RIRKSV
  BRCA2 E1353Vfs*5: with Replacement of residues 1353 to 1356 by VAIY
  BRCA2 E2198Nfs*4: with Replacement of residues 2198 to 2200 by NFF
  BRCA2 E2226Sfs*6: with Replacement of residues 2226 to 2230 by SSRNC
  BRCA2 E2236Kfs*5: with Replacement of residues 2236 to 2239 by FMKMMN
  BRCA2 E305Gfs*2: with Replacement of residues 305 to 305 by G
  BRCA2 E470Kfs*15: with Replacement of residues 470 to 483 by KSSILNLIQTAFLQ
  BRCA2 E532Rfs*3: with Replacement of residues 532 to 533 by RN
  BRCA2 E718Kfs*12: with Replacement of residues 718 to 728 by KMIQKAKKFQI
  BRCA2 E731Gfs*19: with Replacement of residues 731 to 748 by GGLGCSMSPSTTFKSGIQ
  BRCA2 E816Kfs*9: with Replacement of residues 816 to 823 by KRIKMYVL
  BRCA2 F1005Lfs*38: with Replacement of residues 1005 to 1041 by LEVASEQLQIRKSSSLNITLRRAKCSSKILKNNILLV
  BRCA2 F1421Kfs*4: with Replacement of residues 1421 to 1423 by KFL
  BRCA2 F1978Lfs*26: with Replacement of residues 1978 to 2002 by LAQQVENLSRYQMLHYKTQDKCFLK
  BRCA2 F2058Lfs*12: with Replacement of residues 2058 to 2068 by LVQQVESKFPF
  BRCA2 F2254Lfs*26: with Replacement of residues 2254 to 2278 by LHVPKMRKWFCQIQELEKEEESPLS
  BRCA2 F62Lfs*18: with Replacement of residues 62 to 78 by LKLHKGNHLIISWLQLQ
  BRCA2 G1122Efs*28: with Replacement of residues 1122 to 1148 by EVSLNLLSLENQATYCRRVHLKCLKTR
  BRCA2 G2044Afs*7: with Replacement of residues 2044 to 2049 by AFHIMW
  BRCA2 G2078Ifs*2: with Replacement of residues 2078 to 2078 by I
  BRCA2 H1362Tfs*12: with Replacement of residues 1362 to 1372 by TTYVLNYLASL
  BRCA2 H1918Cfs*20: with Replacement of residues 1918 to 1936 by CENKYRSLFYLLQRFRKLL
  BRCA2 H543Tfs*17: with Replacement of residues 543 to 558 by TYCLLTEGGLLMSKFN
  BRCA2 H763Lfs*2: with Replacement of residues 763 to 763 by L
  BRCA2 I1364Mfs*3: with Replacement of residues 1364 to 1365 by MS
  BRCA2 I1859Kfs*3: with Replacement of residues 1859 to 1860 by KK
  BRCA2 I1962Mfs*42: with Replacement of residues 1962 to 2002 by MGSFISQSHLQILVGFLAQQVENLSRYQMLHYKTQDKCFLK
  BRCA2 I2194Lfs*12: with Replacement of residues 2194 to 2204 by LVKLKLFLMFL
  BRCA2 I27Mfs*6: with Replacement of residues 27 to 31 by MTNKS
  BRCA2 I332Ffs*17: with Replacement of residues 332 to 347 by FSMKQTLMNVKNLKTK
  BRCA2 I594Yfs*20: with Replacement of residues 594 to 612 by YMMKHLIKEKKYRKTKNQN
  BRCA2 I605Nfs*11: with Replacement of residues 605 to 614 by NTERPKIRTN
  BRCA2 I605Yfs*9: with Replacement of residues 605 to 612 by YRKTKNQN
  BRCA2 K1026Ifs*10: with Replacement of residues 1026 to 1034 by ILKNNILLV
  BRCA2 K1406Nfs*3: with Replacement of residues 1406 to 1407 by NS
  BRCA2 K1517Ifs*23: with Replacement of residues 1517 to 1538 by IYWVFIQLAGKKLKLQRNLWTK
  BRCA2 K1691Nfs*15: with Replacement of residues 1691 to 1704 by NGLEKEYLMVNQKE
  BRCA2 K1823Nfs*6: with Replacement of residues 1823 to 1827 by NKCSH
  BRCA2 K2404Sfs*7: with Replacement of residues 2404 to 2409 by SLCSTF
  BRCA2 K437Ifs*22: with Replacement of residues 437 to 457 by IFLLQRILCHVFLAYQNQRSH
  BRCA2 K485Sfs*24: with Replacement of residues 485 to 507 by SRQYLELLQWLLHFRVSKSLYSE
  BRCA2 K585Nfs*3: with Replacement of residues 585 to 586 by NK
  BRCA2 K601Rfs*14: with Replacement of residues 601 to 613 by RKKNTERPKIRTN
  BRCA2 L1390Ffs*13: with Replacement of residues 1390 to 1401 by FGSCESSRSMSW
  BRCA2 L1491Kfs*12: with Replacement of residues 1491 to 1501 by KKVSQLVLEIN
  BRCA2 L1545Rfs*3: with Replacement of residues 1545 to 1546 by RF
  BRCA2 L1908Rfs*2: with Replacement of residues 1908 to 1908 by R
  BRCA2 L1965Ffs*39: with Replacement of residues 1965 to 2002 by FISQSHLQILVGFLAQQVENLSRYQMLHYKTQDKCFLK
  BRCA2 L2092Pfs*7: with Replacement of residues 2092 to 2097 by PLFTYV
  BRCA2 L2253Ffs*7: with Replacement of residues 2253 to 2258 by FYMSRK
  BRCA2 L2357Vfs*2: with Replacement of residues 2357 to 2357 by V
  BRCA2 L2362Cfs*5: with Replacement of residues 2362 to 2365 by CMNI
  BRCA2 L759Ffs*3: with Replacement of residues 759 to 760 by FI
  BRCA2 L769Hfs*21: with Replacement of residues 769 to 788 by HKSYFNSYFQGCSVKPSHDF
  BRCA2 L771Ifs*2: with Replacement of residues 771 to 771 by I
  BRCA2 L834Ffs*7: with Replacement of residues 834 to 839 by FHLKNT
  BRCA2 L929Ffs*8: with Replacement of residues 929 to 935 by FFIWRHR
  BRCA2 M1890Tfs*15: with Replacement of residues 1890 to 1903 by TRHWMIQRIFFITL
  BRCA2 M524Dfs*2: with Replacement of residues 524 to 524 by D
  BRCA2 M794Cfs*16: with Replacement of residues 794 to 808 by CQTSSKVTIMNLMLN
  BRCA2 N1055Ifs*5: with Replacement of residues 1055 to 1058 by IKRN
  BRCA2 N1066Ifs*11: with Replacement of residues 1066 to 1075 by ILYLHIYRVV
  BRCA2 N1066Lfs*10: with Replacement of residues 1066 to 1074 by LYLHIYRVV
  BRCA2 N1287Ifs*6: with Replacement of residues 1287 to 1291 by IINAN
  BRCA2 N1287Kfs*2: with Replacement of residues 1287 to 1287 by K
  BRCA2 N1544Tfs*24: with Replacement of residues 1544 to 1566 by TFLMKKSKVLVKSPVLAINGQRP
  BRCA2 N1784Hfs*2: with Replacement of residues 1784 to 1784 by H
  BRCA2 N1784Kfs*3: with Replacement of residues 1784 to 1785 by KH
  BRCA2 N1784Tfs*7: with Replacement of residues 1784 to 1789 by TLVFPK
  BRCA2 N1833Ifs*7: with Replacement of residues 1833 to 1838 by IVIILR
  BRCA2 N2135Kfs*3: with Replacement of residues 2135 to 2136 by KC
  BRCA2 N2452Mfs*15: with Replacement of residues 2452 to 2465 by MRFISLTKTTPIKQ
  BRCA2 N255Kfs*21: with Replacement of residues 255 to 274 by KHKSKRSCKSWIWKNIREFI
  BRCA2 N460Kfs*6: with Replacement of residues 460 to 464 by KRKQW
  BRCA2 N812Ifs*13: with Replacement of residues 812 to 823 by IFPWKRIKMYVL
  BRCA2 N863Ifs*11: with Replacement of residues 863 to 872 by IKKKLLQFQK
  BRCA2 N863Kfs*18: with Replacement of residues 863 to 879 by KSRRNYFNFKNNCQSRL
  BRCA2 N986Ifs*5: with Replacement of residues 986 to 989 by IMIT
  BRCA2 N986Kfs*2: with Replacement of residues 986 to 986 by K
  BRCA2 P190Gfs*3: with Replacement of residues 190 to 191 by GS
  BRCA2 P655Qfs*5: with Replacement of residues 655 to 658 by QLCP
  BRCA2 P704Qfs*26: with Replacement of residues 704 to 728 by QKLILCHACRKDSVKMIQKAKKFQI
  BRCA2 Q1089Sfs*10: with Replacement of residues 1089 to 1097 by SDVIFQAGF
  BRCA2 Q2157Ifs*18: with Replacement of residues 2157 to 2173 by ISTRQTTVGIRNQSVTC
  BRCA2 Q407Rfs*23: with Replacement of residues 407 to 428 by RWRKYPYCIFLHVTKIFQKKTY
  BRCA2 R329Gfs*20: with Replacement of residues 329 to 347 by GKKFSMKQTLMNVKNLKTK
  BRCA2 R645Efs*15: with Replacement of residues 645 to 658 by EAVHRMILKNQLCP
  BRCA2 R67Gfs*13: with Replacement of residues 67 to 78 by GNHLIISWLQLQ
  BRCA2 S1230Lfs*9: with Replacement of residues 1230 to 1237 by LLKLCKKL
  BRCA2 S1650Vfs*20: with Replacement of residues 1650 to 1668 by VLQLVTQISPLIQSLKIQP
  BRCA2 S1720Ffs*7: with Replacement of residues 1720 to 1725 by FKQYYS
  BRCA2 S1982Rfs*22: with Replacement of residues 1982 to 2002 by RENLSRYQMLHYKTQDKCFLK
  BRCA2 S2148Yfs*2: with Replacement of residues 2148 to 2148 by Y
  BRCA2 S309Ffs*6: with Replacement of residues 309 to 313 by FIMFF
  BRCA2 S313Lfs*11: with Replacement of residues 313 to 322 by LNVEQKIYKK
  BRCA2 S871Qfs*3: with Replacement of residues 871 to 872 by QK
  BRCA2 T1040Lfs*3: with Replacement of residues 1040 to 1041 by LV
  BRCA2 T1154Pfs*14: with Replacement of residues 1154 to 1166 by PLLRNAEMLIFMS
  BRCA2 T1359Yfs*2: with Replacement of residues 1359 to 1359 by Y
  BRCA2 T2125Nfs*4: with Replacement of residues 2125 to 2127 by NLQ
  BRCA2 T302Nfs*3: with Replacement of residues 302 to 303 by NL
  BRCA2 T515Ifs*10: with Replacement of residues 515 to 523 by ISMQVFQVI
  BRCA2 T582Kfs*3: with Replacement of residues 582 to 583 by KL
  BRCA2 T926Pfs*34: with Replacement of residues 926 to 958 by PWFYMETQVINKQPKCQLKKIWFMFLQRRTKIV
  BRCA2 T933Rfs*2: with Replacement of residues 933 to 933 by R
  BRCA2 V1045Dfs*5: with Replacement of residues 1045 to 1048 by DLKL
  BRCA2 V1144Cfs*6: with Replacement of residues 1144 to 1148 by CLKTR
  BRCA2 V1214Wfs*14: with Replacement of residues 1214 to 1226 by WGLGAFILLMAQN
  BRCA2 V1283Kfs*2: with Replacement of residues 1283 to 1283 by K
  BRCA2 V1532Efs*12: with Replacement of residues 1532 to 1542 by ELKLQRNLWTK
  BRCA2 V1532Lfs*11: with Replacement of residues 1532 to 1541 by LKLQRNLWTK
  BRCA2 V1532Sfs*2: with Replacement of residues 1532 to 1532 by S
  BRCA2 V1804Kfs*2: with Replacement of residues 1804 to 1804 by K
  BRCA2 V464Gfs*3: with Replacement of residues 464 to 465 by GK
  BRCA2 V726Sfs*25: with Replacement of residues 726 to 749 by SFRYKRRGLGCSMSPSTTFKSGIQ
  BRCA2 W1692Mfs*3: with Replacement of residues 1692 to 1693 by MA
  BRCA2 Y839Ifs*42: with Replacement of residues 839 to 879 by IHESSITFKKGTIQPKHKSKSNPKKSRRNYFNFKNNCQSRL
  BRCA2 Y949Lfs*10: with Replacement of residues 949 to 957 by LCSCRGEQK
PMID: 10570174, 33978741, 25741868

Participating genes (2): BRCA2, SEM1